Reaction: NADH (MNXM10) + H(+) (MNXM1) + 1-phenyl-1,2-propanedione (MNXM4241) = (R)-phenylacetylcarbinol (MNXM1114824) + NAD(+) (MNXM8)
Mass and charge balanced.
Compounds:
- NADH (MNXM10; chebi:57945), C21H27N7O14P2, charge -2, SMILES NC(=O)C1=CN([C@@H]2O[C@H](COP(=O)([O-])OP(=O)([O-])OC[C@H]3O[C@@H](N4C=NC5=C4N=CN=C5N)[C@H](O)[C@@H]3O)[C@@H](O)[C@H]2O)C=CC1
- H(+) (MNXM1; mnx:PROTON), H, charge 1, SMILES [H+]
- 1-phenyl-1,2-propanedione (MNXM4241; chebi:63552), C9H8O2, charge 0, SMILES CC(=O)C(=O)C1=CC=CC=C1
- (R)-phenylacetylcarbinol (MNXM1114824; chebi:149671), C9H10O2, charge 0, SMILES CC(=O)[C@H](O)C1=CC=CC=C1
- NAD(+) (MNXM8; chebi:57540), C21H26N7O14P2, charge -1, SMILES NC(=O)C1=CC=C[N+]([C@@H]2O[C@H](COP(=O)([O-])OP(=O)([O-])OC[C@H]3O[C@@H](N4C=NC5=C4N=CN=C5N)[C@H](O)[C@@H]3O)[C@@H](O)[C@H]2O)=C1

The same reaction in each source database:
- MetaCyc: (R)-phenylacetylcarbinol + NAD+ <= 1-phenyl-1,2-propanedione + NADH + H+
- Rhea: (R)-phenylacetylcarbinol + NAD(+) = 1-phenyl-1,2-propanedione + NADH + H(+)

Names: (1R,2S)-ephedrine 1-dehydrogenase
EC numbers: 1.1.1.423 ((1R,2S)-ephedrine 1-dehydrogenase)
Source identifiers: MetaCyc RXN-21133, Rhea 64068
MetaNetX MNXR194192
